MNDA: pathway-derived functional interactions
Reactome functional interaction network. Organism: Homo sapiens.

MNDA is acted on by [expression control] SP1, SPI1.